phenylbenzoquinone
Homo sapiens, Comparative Toxicogenomics Database, MeSH C029322

Interactions in context:
- phenylbenzoquinone inhibits the reaction [Lipopolysaccharides results in increased expression of ACTA2 protein] (PMID 31935363)
- phenylbenzoquinone inhibits the reaction [Lipopolysaccharides results in increased expression of CASP1 protein] (PMID 31935363)
- phenylbenzoquinone inhibits the reaction [Lipopolysaccharides results in increased expression of CASP3 protein] (PMID 31935363)
- phenylbenzoquinone inhibits the reaction [Lipopolysaccharides results in increased expression of CD14 protein] (PMID 31935363)
- phenylbenzoquinone inhibits the reaction [Lipopolysaccharides results in increased expression of IL1B protein] (PMID 31935363)
- phenylbenzoquinone inhibits the reaction [Lipopolysaccharides results in increased expression of TIMP1 protein] (PMID 31935363)
- phenylbenzoquinone inhibits the reaction [Lipopolysaccharides results in increased expression of TLR4 protein] (PMID 31935363)
- phenylbenzoquinone inhibits the reaction [Lipopolysaccharides results in increased expression of TNFRSF25 protein] (PMID 31935363)
- phenylbenzoquinone inhibits the reaction [Lipopolysaccharides results in increased expression of XIAP protein] (PMID 31935363)

Effects on cell and tissue processes:
- phenylbenzoquinone results in increased negative regulation of cell population proliferation, in Hepatic Stellate Cells, Cell Line, Transformed (PMID 31935363)
- phenylbenzoquinone results in increased negative regulation of mitochondrial membrane potential, in Hepatic Stellate Cells, Cell Line, Transformed (PMID 31935363)
- phenylbenzoquinone inhibits the reaction [Lipopolysaccharides results in increased positive regulation of collagen biosynthetic process], in Hepatic Stellate Cells, Cell Line, Transformed (PMID 31935363)
- phenylbenzoquinone inhibits the reaction [Lipopolysaccharides results in increased positive regulation of reactive oxygen species biosynthetic process], in Hepatic Stellate Cells, Cell Line, Transformed (PMID 31935363)
- phenylbenzoquinone inhibits the reaction [Lipopolysaccharides results in increased protein lipidation involved in autophagosome assembly], in Hepatic Stellate Cells, Cell Line, Transformed (PMID 31935363)
